MNXR103289: PSSA1 hs 20 4 20 4

Reaction: Pchol hs 20 4 20 4 (MNXM147587) + L-serine (MNXM737787) = Ps hs 20 4 20 4 (MNXM148491) + choline (MNXM90)
Not balanced or not checked.
Compounds:
- Pchol hs 20 4 20 4 (MNXM147587; biggM:pchol_hs_20_4_20_4)
- L-serine (MNXM737787; chebi:33384), C3H7NO3, charge 0, SMILES [NH3+][C@@H](CO)C(=O)[O-]
- Ps hs 20 4 20 4 (MNXM148491; biggM:ps_hs_20_4_20_4)
- choline (MNXM90; chebi:15354), C5H14NO, charge 1, SMILES C[N+](C)(C)CCO

The same reaction in each source database:
- BiGG PSSA1_hs_20_4_20_4 (PSSA1 hs 20 4 20 4): L-Serine + Pchol hs 20 4 20 4[c] = Choline C5H14NO + Ps hs 20 4 20 4[c]
